A lipid-related gene of Macaca mulatta (LIPID MAPS Proteome Database).

Similarity: Belongs to the transcription factor STAT family.
Similarity: Contains 1 SH2 domain.
Subcellular Location: Cytoplasm
Subcellular Location: Nucleus
KEGG pathways: Acute myeloid leukemia; Chronic myeloid leukemia; ErbB signaling pathway; Hepatitis B; HTLV-I infection; Jak-STAT signaling pathway; Measles; Pathways in cancer; Prolactin signaling pathway; Viral carcinogenesis
GO function: calcium ion binding (IEA); RNA polymerase II core promoter sequence-specific DNA binding (IEA); sequence-specific DNA binding transcription factor activity (IEA); signal transducer activity (IEA)
GO process: 2-oxoglutarate metabolic process (IEA); allantoin metabolic process (IEA); cellular response to granulocyte macrophage colony-stimulating factor stimulus (IEA); citrate metabolic process (IEA); creatine metabolic process (IEA); creatinine metabolic process (IEA); development of secondary female sexual characteristics (IEA); development of secondary male sexual characteristics (IEA); epithelial cell differentiation involved in prostate gland development (IEA); fatty acid metabolic process (IEA); female pregnancy (IEA); isoleucine metabolic process (IEA); JAK-STAT cascade involved in growth hormone signaling pathway (IEA); lactation (IEA); lipid storage (IEA); luteinization (IEA); mammary gland epithelium development (IEA); natural killer cell differentiation (IEA); negative regulation of erythrocyte differentiation (IEA); negative regulation of mast cell apoptotic process (IEA); oxaloacetate metabolic process (IEA); peptidyl-tyrosine phosphorylation (IEA); Peyer's patch development (IEA); positive regulation of activated T cell proliferation (IEA); positive regulation of B cell differentiation (IEA); positive regulation of gamma-delta T cell differentiation (IEA); positive regulation of inflammatory response (IEA); positive regulation of interleukin-2 biosynthetic process (IEA); positive regulation of mast cell differentiation (IEA); positive regulation of mast cell proliferation (IEA); positive regulation of mitotic cell cycle (IEA); positive regulation of multicellular organism growth (IEA); positive regulation of natural killer cell differentiation (IEA); positive regulation of natural killer cell mediated cytotoxicity (IEA); positive regulation of transcription from RNA polymerase II promoter (IEA); prolactin signaling pathway (IEA); prostate gland epithelium morphogenesis (IEA); regulation of cell adhesion (IEA); regulation of epithelial cell differentiation (IEA); regulation of steroid metabolic process (IEA); succinate metabolic process (IEA); taurine metabolic process (IEA); T cell differentiation in thymus (IEA); T cell homeostasis (IEA); transcription, DNA-templated (IEA); valine metabolic process (IEA)
GO component: cytoplasm (IEA); nucleus (IEA)
Domains: EF-hand domain pair; SH2 domain; STAT transcription factor, DNA-binding; STAT transcription factor, DNA-binding, subdomain; STAT transcription factor, all-alpha; STAT transcription factor, coiled coil; STAT transcription factor, protein interaction; Transcription factor STAT; p53-like transcription factor, DNA-binding

Together, these records describe STAT5A, signal transducer and activator of transcription 5A (Macaca mulatta).